Pathway: riboflavin biosynthesis
Organism: Shigella flexneri

Class: Cofactor biosynthesis

Sub-pathway: 2-hydroxy-3-oxobutyl phosphate from D-ribulose 5-phosphate
Step 1 of 1: 3,4-dihydroxy-2-butanone 4-phosphate synthase, gene ribB (SF3081), UniProt P0A7J2, EC 4.1.99.12
  D-ribulose 5-phosphate = (2S)-2-hydroxy-3-oxobutyl phosphate + formate + H(+) [RHEA:18457]
  Cofactors: Mg(2+), Mn(2+)
  Evidence for the pathway: by sequence model

Sub-pathway: 5-amino-6-(D-ribitylamino)uracil from GTP
Step 1 of 4: GTP cyclohydrolase-2, gene ribA (SF1281), UniProt P0A7I9, EC 3.5.4.25
  GTP + 4 H2O = 2,5-diamino-6-hydroxy-4-(5-phosphoribosylamino)-pyrimidine + formate + 2 phosphate + 3 H(+) [RHEA:23704]
  Cofactors: Zn(2+)
  Evidence for the pathway: by sequence model

Sub-pathway: riboflavin from 2-hydroxy-3-oxobutyl phosphate and 5-amino-6-(D-ribitylamino)uracil
Step 1 of 2: 6,7-dimethyl-8-ribityllumazine synthase, gene ribH (SF0352), UniProt P61718, EC 2.5.1.78
  (2S)-2-hydroxy-3-oxobutyl phosphate + 5-amino-6-(D-ribitylamino)uracil = 6,7-dimethyl-8-(1-D-ribityl)lumazine + phosphate + 2 H2O + H(+) [RHEA:26152]
  Function: Catalyzes the formation of 6,7-dimethyl-8-ribityllumazine by condensation of 5-amino-6-(D-ribitylamino)uracil with 3,4-dihydroxy-2-butanone 4-phosphate. This is the penultimate step in the biosynthesis of riboflavin.
  Evidence for the pathway: by sequence model
Step 2 of 2: Riboflavin synthase, gene ribE (SF1690), UniProt P0AFU9, EC 2.5.1.9
  2 6,7-dimethyl-8-(1-D-ribityl)lumazine + H(+) = 5-amino-6-(D-ribitylamino)uracil + riboflavin [RHEA:20772]
